Relations of Homo sapiens PRKCG in HumanCyc, through Pathway Commons
These relations were computed from reaction records, so a cited paper may support only one of the underlying steps.

PRKCG catalyses a step that follows the step catalysed by OGA [PMID 11788610].